# naphthalene,NADH:oxygen oxidoreductase (1,2-hydroxylating)
KEGG reaction R06930

Equation:
(2-Naphthyl)methanol + Oxygen + NADH + H+ <=> cis-1,2-Dihydroxy-1,2-dihydro-7-hydroxymethylnaphthalene + NAD+

Compounds:
* NAD+ (C00003, C21H28N7O14P2)
* NADH (C00004, C21H29N7O14P2)
* Oxygen (C00007, O2)
* H+ (C00080, H)
* (2-Naphthyl)methanol (C02909, C11H10O)
* cis-1,2-Dihydroxy-1,2-dihydro-7-hydroxymethylnaphthalene (C14104, C11H12O3)

Substrate-product pairs:
* NAD+ / NADH (RC00001)
* (2-Naphthyl)methanol / cis-1,2-Dihydroxy-1,2-dihydro-7-hydroxymethylnaphthalene (RC00091)

Pathways:
* Naphthalene degradation (map00626)
* Microbial metabolism in diverse environments (map01120)

Enzymes:
* naphthalene 1,2-dioxygenase (EC 1.14.12.12)

Orthologs:
* naphthalene 1,2-dioxygenase ferredoxin component (nahAb, nagAb, K14578)
* naphthalene 1,2-dioxygenase subunit alpha (nahAc, ndoB, K14579)
* naphthalene 1,2-dioxygenase subunit beta (nahAd, ndoC, K14580)
* naphthalene 1,2-dioxygenase ferredoxin reductase component (nahAa, nagAa, K14581)
